A KEGG ortholog group

This ortholog is uncharacterized protein.
KEGG ortholog K06922
